Curated chemical-gene interactions, Comparative Toxicogenomics Database
Organism: Canis lupus familiaris

Effects on cell and tissue processes:
- the compound inhibits the reaction [Isoproterenol results in decreased regulation of blood pressure], in Cardiovascular System (PMID 6688273)
- the compound inhibits the reaction [Isoproterenol results in increased regulation of heart rate], in Heart (PMID 6688273)

Compound: nifenalol (MeSH C100250)
